Organism: Escherichia coli K-12 MG1655
Source: RegulonDB 14.5
Location: 3103013-3106970, forward strand
Promoter sequences: the transcription start is the capital letter

Genes in order:
1. mutY (b2961): adenine DNA glycosylase
2. yggX (b2962): putative Fe2+-trafficking protein
3. mltC (b2963): membrane-bound lytic murein transglycosylase C
4. nupG (b2964): nucleoside:H+ symporter NupG

Transcription units:
- mutY, yggX, mltC, nupG, from promoter mutYp1, start -25 from mutY, sequence aggccgtggctgcggaaagttccggtttacaccctgccgtcgctgtgctgcaatcttgccCccaacaacagtgaattcggt. Strong evidence, PMID 10400579.
- mutY, yggX, mltC, nupG, from promoter mutYp2, start -102 from mutY, sequence ataaaggtttagtcgcttgtgaaagtgttctgaaaacgggcattatccaaagttagttgcCggatgcaagcatgataaggc. Strong evidence, PMID 10400579.
- yggX, mltC, nupG, from promoter yggXp, start -100 from yggX, sequence cgtgtcgtcattcaccggctgcatggatgaaggcaatgcgctctggtataacttagcgcaAccgccgtcagttggcctagc. Strong evidence, PMID 10400579.
- mutY, yggX, from promoter mutYp1, start -25 from mutY, sequence aggccgtggctgcggaaagttccggtttacaccctgccgtcgctgtgctgcaatcttgccCccaacaacagtgaattcggt. Weak evidence, PMID 10400579.
- mutY, yggX, mltC, from promoter mutYp1, start -25 from mutY, sequence aggccgtggctgcggaaagttccggtttacaccctgccgtcgctgtgctgcaatcttgccCccaacaacagtgaattcggt. Weak evidence, PMID 10400579.
- yggX, from promoter yggXp, start -100 from yggX, sequence cgtgtcgtcattcaccggctgcatggatgaaggcaatgcgctctggtataacttagcgcaAccgccgtcagttggcctagc. Weak evidence, PMID 10400579.
- yggX, mltC, from promoter yggXp, start -100 from yggX, sequence cgtgtcgtcattcaccggctgcatggatgaaggcaatgcgctctggtataacttagcgcaAccgccgtcagttggcctagc. Weak evidence, PMID 10400579.
- mutY, yggX, from promoter mutYp2, start -102 from mutY, sequence ataaaggtttagtcgcttgtgaaagtgttctgaaaacgggcattatccaaagttagttgcCggatgcaagcatgataaggc. Weak evidence, PMID 10400579.
- mutY, yggX, mltC, from promoter mutYp2, start -102 from mutY, sequence ataaaggtttagtcgcttgtgaaagtgttctgaaaacgggcattatccaaagttagttgcCggatgcaagcatgataaggc. Weak evidence, PMID 10400579.
- nupG, from promoter nupGp (sigma70), start -63 from nupG, sequence tttgcaattatttgccacaggtaacaaaaaaccagtccgcgaagttgatagaatcccatcAtctcgcacggtcaaatgtgc; activated by CRP-cyclic-AMP; repressed by CytR, DeoR, CRP-cyclic-AMP. Unrated evidence, PMID 8057356, 8596434, 9155036, 8736525, 20000490, 2170326, 1962841, 31992590, 8969182, 9466254, 1649947, 1327747, 10347150, 12391883, 10766824.

Operon: mutY-yggX-mltC-nupG
